# hsa-miR-6891-3p

Organism: Mus musculus
Source: miRTarBase
Content: experimentally tested microRNA to target interactions; genes are those of the organism named

Weak evidence from HITS-CLIP聽, PMID 24038734 (1):
Ablim1
